Coenzyme A biosynthesis in Escherichia coli O81 (strain ED1a)

Class: Cofactor biosynthesis

Sub-pathway: CoA from (R)-pantothenate
Step 1 of 5: Pantothenate kinase, gene coaA (ECED1_4685), UniProt B7MR65, EC 2.7.1.33
  (R)-pantothenate + ATP = (R)-4'-phosphopantothenate + ADP + H(+) [RHEA:16373]
  Location: Cytoplasm
  Evidence for the pathway: by sequence model
Step 4 of 5: Phosphopantetheine adenylyltransferase, gene coaD (ECED1_4317), UniProt B7N1T5, EC 2.7.7.3
  (R)-4'-phosphopantetheine + ATP + H(+) = 3'-dephospho-CoA + diphosphate [RHEA:19801]
  Cofactors: Mg(2+)
  Location: Cytoplasm
  Evidence for the pathway: by sequence model
